Organism: Mus musculus
Source: PhosphoSitePlus regulatory sites

Modified sites with a known effect (1):
- Y314 phosphorylation: EEEISAMySSVNKPG | domain PAG | function: molecular association, regulation | protein binding: CSK (induced) | PMID 17210649

Protein: Pag1 (phosphoprotein associated with glycosphingolipid microdomains 1)
Protein type: Adaptor/scaffold; Membrane protein, integral
UniProt: Q3U1F9
